Module M103: glutamate biosynthetic process
Bacillus subtilis subsp. subtilis str. 168, Abasy Atlas

Enriched processes: glutamate biosynthetic process (GO:0006537, q = 3.9e-02); L-glutamate biosynthetic process (GO:0097054, q = 3.5e-05)
Method: natural decomposition of the regulatory network into locally independent modules

Genes:
- gltA: glutamate synthase [NADPH] large chain
- gltB
- gltC: LysR family transcriptional regulator
